A lipid-related gene of Arabidopsis thaliana (LIPID MAPS Proteome Database).

GO function: peptidase activity (IEA)
GO component: anchored component of membrane (TAS)
Domains: Bifunctional inhibitor/plant lipid transfer protein/seed storage helical domain

This is AT1G73890, protease inhibitor/seed storage/lipid transfer protein family protein (Arabidopsis thaliana).